Kidney Angiotensin in Cardiovascular Disease: Formation and Drug Targeting
Kidney Angiotensin in Cardiovascular Disease: Formation and Drug Targeting. Hui Lin, et al. Pharmacol Rev. 2022 Jul;74(3):462-505. PMC9553117, F7

Scheme showing that extracellular (endocrine and paracrine) angiotensin (Ang) II is taken up via Ang II type 1a receptor (AT1aR)-mediated internalization and then results in Gq/11/phospholipase C (PLC) signaling. Under physiologic conditions (low Ang II), internalized Ang II is sorted to the lysosomal pathway for degradation, whereas AT1a receptors recycle back to the membrane. Alternatively, particular at sustained high extracellular Ang II levels, the Ang II–AT1aR complex may bypass the lysosomal degradation pathway, allowing its transport to mitochondria and nucleus, where Ang II activates AT1aR and/or Ang II type 2 receptor (AT2R) to alter mitochondrial oxidative and glycolysis stress responses. This may in turn alter the expression or activity of Na+/H+ exchanger 3 (NHE3) on the apical membranes, or Na+/K+-ATPase and the Na+/HCO3− cotransporter on the basolateral membranes in the proximal tubules. Thus, activation of the mitochondrial Ang II/AT1aR/O2−signaling will stimulate proximal tubule sodium reabsorption, impair the pressure-natriuresis response, and elevate blood pressure. Conversely, activation of the mitochondrial Ang II/AT2R/NO/cGMP signaling by overexpressing AT2R in the mitochondria will likely inhibit proximal tubule sodium reabsorption, augment the pressure-natriuresis response, and lower blood pressure. Modified from , ).
